RHEA:84967: terminolic acid 28-O-[beta-D-glucosyl-(1->6)-beta-D-glucoside] + UDP-beta-L-rhamnose = asiaticoside B + UDP + H(+)

Left side:
- terminolic acid 28-O-[beta-D-glucosyl-(1->6)-beta-D-glucoside] [terminolic acid 28-O-[β-D-glucosyl-(1→6)-β-D-glucoside]]: CHEBI:234057; formula C42H68O16, charge 0; SMILES CC1(C)CC[C@]2(C(=O)O[C@@H]3O[C@H](CO[C@@H]4O[C@H](CO)[C@@H](O)[C@H](O)[C@H]4O)[C@@H](O)[C@H](O)[C@H]3O)CC[C@]3(C)C(=CC[C@@H]4[C@@]5(C)C[C@@H](O)[C@H](O)[C@@](C)(CO)[C@@H]5[C@H](O)C[C@]43C)[C@@H]2C1
- UDP-beta-L-rhamnose [UDP-β-L-rhamnose(2−)]: CHEBI:83836; formula C15H22N2O16P2, charge -2; SMILES C[C@@H]1O[C@H](OP(=O)([O-])OP(=O)([O-])OC[C@H]2O[C@@H](n3ccc(=O)[nH]c3=O)[C@H](O)[C@@H]2O)[C@H](O)[C@H](O)[C@H]1O
Right side:
- asiaticoside B: CHEBI:187486; formula C48H78O20, charge 0; SMILES C[C@@H]1O[C@@H](O[C@H]2[C@H](O)[C@@H](O)[C@H](OC[C@H]3O[C@@H](OC(=O)[C@]45CCC(C)(C)C[C@H]4C4=CC[C@@H]6[C@@]7(C)C[C@@H](O)[C@H](O)[C@@](C)(CO)[C@@H]7[C@H](O)C[C@@]6(C)[C@]4(C)CC5)[C@H](O)[C@@H](O)[C@@H]3O)O[C@@H]2CO)[C@H](O)[C@H](O)[C@H]1O
- UDP [UDP(3−)]: CHEBI:58223; formula C9H11N2O12P2, charge -3; SMILES O=c1ccn([C@@H]2O[C@H](COP(=O)([O-])OP(=O)([O-])[O-])[C@@H](O)[C@H]2O)c(=O)[nH]1
- H(+) [hydron]: CHEBI:15378; formula H, charge 1; SMILES [H+]
Reaction SMILES (left to right): [H][C@]12CC=C3[C@]4([H])CC(C)(C)CC[C@]4(C(=O)O[C@@H]4O[C@H](CO[C@@H]5O[C@H](CO)[C@@H](O)[C@H](O)[C@H]5O)[C@@H](O)[C@H](O)[C@H]4O)CC[C@@]3(C)[C@]1(C)C[C@@H](O)[C@]1([H])[C@]2(C)C[C@@H](O)[C@H](O)[C@@]1(C)CO.C[C@@H]1O[C@H](OP(=O)([O-])OP(=O)([O-])OC[C@H]2O[C@@H](N3C=CC(=O)NC3=O)[C@H](O)[C@@H]2O)[C@H](O)[C@H](O)[C@H]1O>>[H][C@]12CC=C3[C@]4([H])CC(C)(C)CC[C@]4(C(=O)O[C@@H]4O[C@H](CO[C@@H]5O[C@H](CO)[C@@H](O[C@@H]6O[C@@H](C)[C@H](O)[C@@H](O)[C@H]6O)[C@H](O)[C@H]5O)[C@@H](O)[C@H](O)[C@H]4O)CC[C@@]3(C)[C@]1(C)C[C@@H](O)[C@]1([H])[C@]2(C)C[C@@H](O)[C@H](O)[C@@]1(C)CO.O=C1C=CN([C@@H]2O[C@H](COP(=O)([O-])OP(=O)([O-])[O-])[C@@H](O)[C@H]2O)C(=O)N1.[H+]
Status: approved, chemically balanced.

Literature: PMID:40215734
